Compound: 7alpha-Methyl-4-pregnene-3,20-dione
KEGG compound C15299
Also called: 7alpha-Methylprogesterone

[Properties]
  Formula: C22H32O2
  Exact mass: 328.2402
  Mol weight: 328.49

[Cross-references]
  PubChem: 17396296
  ChEBI: 79801
  J-GLOBAL: J128.011B
